Kinetic measurements of one enzymatic reaction
Mus musculus: enzyme, Slc16a1 (P53986). Source: The kinetics, substrate and inhibitor specificity of the lactate transporter of Ehrlich-Lettre tumour cells studied with the intracellular pH indicator BCECF (PMID 7818477).
  - forward direction; tissue Ehrlich ascites tumor cell; pH 7.4, 25 °C; Vmax 0.0004617 ± 4.733e-05 M s^-1, concentration(Acetoacetate) 0.0005 to 0.01 M, Km(Acetoacetate) 0.00548 ± 0.00056 M, rate const. 0.00155 ± 3.333e-05 s^-1
Rattus norvegicus: enzyme, Slc16a1 (P53987). Source: The kinetics, substrate, and inhibitor specificity of the monocarboxylate (lactate) transporter of rat liver cells determined using the fluorescent intracellular pH indicator, 2',7'-bis(carboxyethyl)-5(6)-carboxyfluorescein (PMID 8557697).
  - forward direction; tissue hepatocyte; rate law Michaelis-Menten; pH 7.4, 25 °C; Km(Acetoacetate) 0.00607 ± 0.00077 M, Vmax 0.0002883 ± 1.167e-05 M s^-1

Reaction: Acetoacetate <-> Acetoacetate (SABIO-RK)